Reaction: Geniposidic acid <-> Asperuloside (SABIO-RK)
Pathways: Biosynthesis of secondary metabolites; Monoterpenoid biosynthesis
KEGG Reaction: R05900